Rac1 in human diseases: The therapeutic potential of targeting Rac1 signaling regulatory mechanisms
Rac1 in human diseases: The therapeutic potential of targeting Rac1 signaling regulatory mechanisms. Hadir Marei, et al. Small GTPases. 2017;8(3):139-163. PMC5584733, Figure 3

Targeting Rac1 activation and downstream signaling via blocking Rac1 lipid modifications. (A) The isoprenoid pathway is a multi-step chemical cascade, initiated by the 3-hydroxy-2-methylglutaryl-coenzyme A reductase (HMG-CoA reductase). HMG-CoA resides in the endoplasmic reticulum (ER) and represents a rate-limiting step in the conversion of acetyl-CoA into mevalonate, which is converted into isopentenyl diphosphate (IPP), the precursor of geranyl diphosphate (GPP) and farnesyl diphosphate (FPP). Via the action of squalene synthase, FPP can be converted into squalene, the committed precursor for cholesterol production. Alternatively, FPP can be converted into geranylgeranyl diphosphate (GGPP) by GGPP synthase. Both FPP and GGPP can serve as lipid backbones for protein prenylation, which involves the addition of a farnesyl or geranylgeranyl moiety to the cysteine residue within the CAAX motif (where C represents the cysteine, AA represent 2 aliphatic amino acids and X is the terminal amino acid) by farnesyltransferases (FTases) or geranylgeranyltransferases (GGTases), respectively. (B) Following Rac1 protein expression, the CAAX motif (CLLL) located at the carboxyl-terminus is recognized by GGTase type I (GGTase I). This results in the covalent attachment of a geranylgeranyl moiety to cysteine 189. (C) Rac1 prenylation promotes Rac1 translocation and association with the ER membrane where the RAS-converting CAAX endopeptidase (RCE1) and the isoprenylcysteine carboxyl methyltransferase (ICMT) mediate Rac1 post-prenylation modifications on the cytosolic surface of the ER. First, RCE1 cleaves the 3 amino acids (LLL) following the prenylated cysteine residue. This exposes the carboxyl-group of the cysteine amino acid (COO−), thus allowing the transfer of a methyl group (CH3) from S-adenosyl methionine (AdoMet) to Rac1 by ICMT, releasing S-adenosyl- L homocysteine (AdoHcy) as a by-product. The fully processed prenylated Rac1 protein can then be trafficked to the plasma membrane. Rho guanine nucleotide dissociation inhibitors (RhoGDIs) have been implicated in mediating Rac1 extraction from the ER membrane, with the RhoGDI-Rac1 association being tightly regulated and reversible, thus allowing cycling between Rac1 membrane/nuclear translocation and cytoplasmic sequestration. Rac1 prenylation and processing also primes Rac1 for palmitoylation, in which a 16-carbon fatty acid palmitate is attached to cysteine 178 by palmitoyl acyltransferases (PATs). Rac1 palmitoylation also depends on the polybasic region (PBR) within the carboxyl-terminus of Rac1. It is unclear whether palmitoylation of Rac1 occurs in the cytoplasm or on the plasma membrane. It is also yet to be determined whether palmitoylation preferentially occurs on GDP-bound or GTP-bound Rac1, for simplicity the latter was not depicted in the figure. Rac1 palmitoylation enhances Rac1 stability and mediates Rac1 localization to the plasma membrane, particularly to lipid-ordered subdomains, as well as nuclear translocation. Statins, GGTase I inhibitors (GGTIs) and PAT inhibitors have been shown to target HMG-CoA reductase, GGTase I and PAT enzymes, respectively. As a result, all 3 classes of compounds have been shown to disrupt Rac1 localization, activation and downstream signaling.

Text mining of the figure suggests these Homo sapiens genes: RCE1, RAC1, KLHL27
